MNXR193640: reaction in the MetaNetX namespace

Reaction: UDP (MNXM1102128) + beta-D-Gal-(1->6)-beta-D-Glcl-(1->3)-beta-D-Gal-(1->3)-alpha-D-GalNAc-PP-Und (MNXM1132706) + H(+) (MNXM1) = UDP-alpha-D-galactose (MNXM1104754) + beta-D-Glcl-(1->3)-beta-D-Gal-(1->3)-alpha-D-GalNAc-diphospho-ditrans,octacis-undecaprenol (MNXM1132705)
Mass and charge balanced.
EC numbers: 2.4.1

The same reaction in each source database:
- MetaCyc RXN-22080: UDP-alpha-D-galactose + beta-D-Glcl-(1->3)-beta-D-Gal-(1->3)-alpha-D-GalNAc-diphospho-ditrans,octacis-undecaprenol => UDP + beta-D-Gal-(1->6)-beta-D-Glcl-(1->3)-beta-D-Gal-(1->3)-alpha-D-GalNAc-PP-Und + H+
